Regulon: Cobalamin regulon
Organism: Rhodopseudomonas palustris CGA009
Source: RegPrecise 3
Regulator type: RNA regulatory element
Size: 23 genes in 9 operons
Method: comparative genomics reconstruction; positions are relative to the first gene's start codon
Biological process: Cobalamin biosynthesis
Effector: Adenosylcobalamin
Regulator family: RF00174
Regulog: Cobalamin - Rhizobiales

Regulated operons:
Operon crdX
  Element: CTGGTTTTGACGTCT... at -389 (score 121.1)
  crdX (RPA0994): Cobalamine-related hypothetical metal-binding protein CrdX
Operon metE
  Element: ATAGTGATCGCCGTC... at -303 (score 132.1)
  metE (RPA2397): 5-methyltetrahydropteroyltriglutamate--homocysteine methyltransferase (EC 2.1.1.14)
Operon RPA2091-cbiC-cbiL-cbiH
  Element: CCAAACATCGCGCGC... at -315 (score 119.3)
  RPA2091: Predicted non-orthologous displacement of CobG
  cbiC (RPA2090): Cobalt-precorrin-8x methylmutase (EC 5.4.1.2)
  cbiL (RPA2089): Cobalt-precorrin-2 C20-methyltransferase (EC 2.1.1.130)
  cbiH (RPA2088): Cobalt-precorrin-3b C17-methyltransferase
Operon cfrX-cobU-cobW-cobN-btuR-cbiP
  Element: CTAGCGTGCCAAGCG... at -217 (score 124)
  cfrX (RPA0713): Predicted metal-binding protein
  cobU (RPA0714): Adenosylcobinamide-phosphate guanylyltransferase (EC 2.7.7.62)
  cobW (RPA0715): CobW GTPase involved in cobalt insertion for B12 biosynthesis
  cobN (RPA0716): CobN component of cobalt chelatase involved in B12 biosynthesis
  btuR (RPA0717): Cob(I)alamin adenosyltransferase (EC 2.5.1.17)
  cbiP (RPA0718): Cobyric acid synthase
Operon cobT-cobS-cbiP-cobF
  Element: GTGGTGCCGCTCGCT... at -418 (score 111.5)
  cobT (RPA2094): Nicotinate-nucleotide--dimethylbenzimidazole phosphoribosyltransferase (EC 2.4.2.21)
  cobS (RPA2095): Cobalamin synthase
  cbiP (RPA2096): Cobyric acid synthase
  cobF (RPA2097): Precorrin-6A synthase (EC 2.1.1.152)
Operon hoxN-btuC1-btuD1
  Element: ATTTGATCGCGCCCG... at -289 (score 119.5)
  hoxN (RPA0724): HoxN/HupN/NixA family cobalt transporter
  btuC1 (RPA0723): Vitamin B12 ABC transporter, permease component BtuC
  btuD1 (RPA0722): Vitamin B12 ABC transporter, ATPase component BtuD
Operon btuF1
  Element: TAACCCGAGGTTGTA... at -233 (score 122.9)
  btuF1 (RPA2081): Vitamin B12 ABC transporter, B12-binding component BtuF
Operon btuB
  Element: CTTCTAATGGCGGTG... at -310 (score 127.6)
  btuB (RPA4803): Outer membrane vitamin B12 receptor BtuB
Operon btuB2-btuN
  Element: CAATACCGTGACCAG... at -306 (score 136.6)
  btuB2 (RPA0407): Outer membrane vitamin B12 receptor BtuB
  btuN (RPA0406): Optional hypothetical component of the B12 transporter BtuN
